6-phosphofructokinase, ML3 heterotetramer
Organism: Mus musculus
Complex Portal accession: CPX-2055
Also called: PFK-ML3; 6-phosphofructokinase; phosphofructokinase; phosphohexokinase; 6PF-1-K; Pfk-1; PFK
Assembly: Heterotetramer

Catalyzes the phosphorylation of fructose 6-phosphate to fructose 1,6-bisphosphate in the presence of MgATP, the first irreversible step for glycolysis. Present in the erythrocyte.

Gene Ontology: 6-phosphofructokinase complex (GO:0005945); 6-phosphofructokinase activity (GO:0003872); glycolysis (GO:0006096)

Components:
Pfkl (ATP-dependent 6-phosphofructokinase, liver type, UniProt P12382), 3 copies
Pfkm (ATP-dependent 6-phosphofructokinase, muscle type, UniProt P47857), 1 copy

EC: 2.7.1.11
Evidence: biological system reconstruction evidence based on orthology evidence used in manual assertion (ECO:0005544)
References: PMID 11949936